demethylmenaquinol-8 biosynthesis I

Source: MetaCyc pathway diagram

Processes:
1. all-trans-octaprenyl diphosphate + 2-carboxy-1,4-naphthoquinol + H+ => diphosphate + CO2 + demethylmenaquinol-8
   catalysed by: MenA [plasma membrane]

Identifier: PWY-5852
